Relations of Homo sapiens alpha-Neu5Ac-(2->8)-alpha-Neu5Ac-(2->3)-beta-Gal-D-(1->3)-beta-D-GalNAc-(1->4)-[alpha-Neu5Ac-(2->8)-alpha-Neu5Ac-(2->3)]-beta-D-Gal-(1->4)-beta-D-Glc-(1<->1')-Cer in Recon X, through Pathway Commons
These relations were computed from reaction records, so a cited paper may support only one of the underlying steps.

alpha-Neu5Ac-(2->8)-alpha-Neu5Ac-(2->3)-beta-Gal-D-(1->3)-beta-D-GalNAc-(1->4)-[alpha-Neu5Ac-(2->8)-alpha-Neu5Ac-(2->3)]-beta-D-Gal-(1->4)-beta-D-Glc-(1<->1')-Cer is produced from CMP-N-acetyl-beta-neuraminate(2-) [PMID 9199191]; alpha-Neu5Ac-(2->3)-beta-D-Gal-(1->3)-beta-D-GalNAc-(1->4)-[alpha-Neu5Ac-(2->8)-alpha-Neu5Ac-(2->3)]-beta-D-Gal-(1->4)-beta-D-Glc-(1<->1')-Cer [PMID 9199191].